Organism: Pseudomonas aeruginosa PAO1
Location: Cytoplasmic
General function: phenazine biosynthetic process, metabolic process
Specific function: anthranilate synthase activity

Gene Ontology
Function: anthranilate synthase activity
Process: phenazine biosynthetic process; metabolic process

Protein: anthranilate synthase component II phenazine biosynthesis protein PhnB (phnB, PA1002)